The Menadione (MEN) Family (TC 1.D.287)
=======================================

Transporter Classification Database family. Class 1: Channels/Pores; subclass 1.D: Non-Ribosomally Synthesized Channels.

The Menadione (MEN) Family Menadione (MEN), a polycyclic aromatic ketone, promotes cell injury by imposing massive oxidative stress (Monteiro et al. 2013). Using native mitochondrial membranes, MEN was found to incorporate into membrane systems composed of various lipids. The effects of MEN on membrane lipid organization caused increased permeability, monitored by calcein release which seemed to correlate with the extent of MEN incorporation into membranes. MEN perturbed the physical properties of vesicles composed of dipalmitoylphosphatidylcholine or dipalmitoylphosphatidylethanolamine plus tetraoleoylcardiolipin (at 7:3 molar ratio), as reflected by the downshift of the lipid phase transition temperature and the emergence of a new transition peak in the mixed lipid system. MEN favored the formation of non-lamellar structures. MEN distributed across the bilayer thickness in both model and native mitochondrial membranes. MEN's ability to promote alterations of membrane lipid organization was related with its reported mitochondrial toxicity and promotion of apoptosis, predictably involved in its anti-carcinogenic activity (Monteiro et al. 2013).